Pathway figure: Microarray and pathway analysis of two COMMA-DB derived clones reveal important differences relevant to their developmental capacity in-vivo
Paper: Microarray and pathway analysis of two COMMA-Dβ derived clones reveal important differences relevant to their developmental capacity in-vivo. Jabril R. Johnson, et al. Oncotarget. 2019 Mar 15;10(22):2118-2135. PMC6481333, Figure 12

Caption: Gene expression, for the clustered subset of genes in pathways in cancer, is up-regulated. The pathways in cancer are adapted from the KEGG database. DEGs up-regulated are in (green), and down-regulated are in (red). Differential gene expression parameter: log2|Fold Change|≥3.0.
